# lurasidone
Type: chemical
Organism: Homo sapiens
Identifier: CHEBI:70735

Targets:
lurasidone (chemical) up-regulates the activity of HTR1A by chemical activation. PMID 20404009
lurasidone (chemical) down-regulates the activity of ADRA2A by chemical inhibition. PMID 20404009
lurasidone (chemical) down-regulates the activity of ADRA2C by chemical inhibition. PMID 20404009
lurasidone (chemical) down-regulates the activity of DRD2 by chemical inhibition. PMID 20404009
lurasidone (chemical) down-regulates the activity of HTR2A by chemical inhibition. PMID 20404009
lurasidone (chemical) down-regulates the activity of HTR7 by chemical inhibition. PMID 20404009